Complex: High-throughput cluster 88
Organism: Saccharomyces cerevisiae S288C
Source: YHTP2008, clusters from affinity purification and mass spectrometry

Subunits:
1. CAF20
2. CDC33
3. EAP1
4. SBP1
5. TIF4631

Related known complex: mRNA cap complex; eukaryotic translation initiation factor 4F complex; eIF4E/eIF4G/Pab1p complex